MNXR206506: reaction in the MetaNetX namespace

Reaction: Apelin-13 (MNXM1105086) + H2O (WATER) = apelin (1-12) (MNXM1560337) + L-phenylalanine (MNXM741664)
Mass and charge balanced.
Compounds:
- Apelin-13 (MNXM1105086; biggM:CE2917), C69H114N23O16S, charge 3, SMILES CSCC[C@@H](NC(=O)[C@H]1CCCN1C(=O)CNC(=O)[C@@H](CCCC[NH3+])NC(=O)[C@H](CC1=CN=CN1)NC(=O)[C@H](CO)NC(=O)[C@H](CC(C)C)NC(=O)[C@H](CCC[NH+]=C(N)N)NC(=O)[C@H]1CCCN1C(=O)[C@H](CCC[NH+]=C(N)N)NC(=O)[C@@H]([NH3+])CCC(N)=O)C(=O)N1CCC[C@H]1C(=O)N[C@H](CC1=CC=CC=C1)C(=O)[O-]
- H2O (WATER; mnx:WATER), H2O, charge 0, SMILES [H]O[H]
- apelin (1-12) (MNXM1560337; vmhM:CE4724), C60H105N22O15S, charge 3, SMILES [H]/N=C(/N)NCCC[C@@H](N=C(O)[C@@H]([NH3+])CCC(=[NH2+])O)C(=O)N1CCC[C@@H]1C(O)=N[C@@H](CCCN/C(N)=N/[H])C(O)=N[C@H](CC(C)C)C(O)=N[C@@H](CO)C(O)=N[C@H](CC1=CN=CN1)C(O)=N[C@@H](CCCC[NH3+])C(O)=NCC(=O)N1CCC[C@@H]1C(O)=N[C@@H](CCSC)C(=O)N1CCC[C@H]1C(=O)O
- L-phenylalanine (MNXM741664; chebi:58095), C9H11NO2, charge 0, SMILES [NH3+][C@@H](CC1=CC=CC=C1)C(=O)[O-]

The same reaction in each source database:
- VMH RE0938C: Water + apelin-13 => L-phenylalanine + apelin (1-12)
- VMH RE0938E: Water + apelin-13 => L-phenylalanine + apelin (1-12)
